Alanine biosynthesis

Organism: multiple species (generic pathway)
Source: PANTHER Pathway P02724

Steps (the source gives no order; links and order are inferred where one step's product is used by another):

Step 1. State transition
Equation: gluamate + 2-keto-isovalerate -> valine + 2-oxoglutarate
Catalysed by: Branched chain amino acid aminotransferase
Where:
  Branched chain amino acid aminotransferase: family of Homo sapiens BCAT1, BCAT2; Anopheles gambiae 1272265; Aquifex aeolicus VF5 ilvE; Arabidopsis thaliana BCAT3, BCAT6, BCAT4, BCAT7; Bacillus subtilis subsp. subtilis str. 168 ilvK, ilvE; Bos taurus BCAT2, BCAT1; Caenorhabditis briggsae A0AAE9CW11; Caenorhabditis elegans Y44A6D.5, bcat-1; Canis lupus familiaris BCAT1; Deinococcus radiodurans R1 = ATCC 13939 = DSM 20539 DR_1626; Drosophila melanogaster Bcat; Halobacterium salinarum NRC-1 ilvE2; Macaca mulatta BCAT1, BCAT2; Methanocaldococcus jannaschii DSM 2661 ilvE; Methanosarcina acetivorans C2A ilvE; Mus musculus Bcat2, Bcat1; Mycobacterium tuberculosis H37Rv ilvE; Neurospora crassa OR74A NCU04292; Oryza sativa Japonica Group Os05g0558400; Pseudomonas aeruginosa PAO1 ilvE; Pyrobaculum aerophilum str. IM2 ilvE; Rattus norvegicus Bcat1, Bcat2; Saccharomyces cerevisiae S288C BAT2, BAT1; Streptomyces coelicolor A3(2) ilvE; Synechocystis sp. PCC 6803 substr. Kazusa ilvE
Leads to: step 2

Step 2. State transition
Equation: valine + pyruvate -> 2-keto-isovalerate + L-alanine
Catalysed by: Alanine-ketoisovalerate aminotransferase
Leads to: step 1, step 3

Step 3. State transition
Equation: L-alanine -> D-alanine
Catalysed by: Alanine racemase

Participating genes (2): BCAT1, BCAT2